# cyclic beta-1,2-glucan glucanotransferase
KEGG ortholog K13688
Symbol: chvB, cgs, ndvB
EC: 2.4.1.397

Functional classification
* KEGG Orthology (KO) > Brite Hierarchies > Protein families: metabolism > Glycosyltransferases
* Enzymes > 2. Transferases > 2.4  Glycosyltransferases > 2.4.1  Hexosyltransferases > 2.4.1.397  cyclic beta-1,2-glucan glucanotransferase
* Glycosyltransferases > Polysaccharide > Bacterial polysaccharide (excluding LPS)

Cross-references
* COG: COG3459
* CAZy: GH94 GT84

References
* Tanaka N et al. Functional and structural analysis of a cyclization domain in a cyclic beta-1,2-glucan synthase. Appl Microbiol Biotechnol 108:187 (2024) doi:10.1007/s00253-024-13013-9
* Ciocchini AE et al. Identification of active site residues of the inverting glycosyltransferase Cgs required for the synthesis of cyclic beta-1,2-glucan, a Brucella abortus virulence factor. Glycobiology 16:679-91 (2006) doi:10.1093/glycob/cwj113
